Relations of Homo sapiens CLIC1 in HumanCyc, through Pathway Commons
These relations were computed from reaction records, so a cited paper may support only one of the underlying steps.

CLIC1 catalyses a step that precedes the step catalysed by CLCN6; SLC4A10; SLC4A8 [PMID 11133997].
CLIC1 controls transport of the chemical chloride.